RNASE-G-DEGRADATION-SUBSTRATE-MRNA (cpd28046) in ModelSEED biochemistry

Synonyms: RNase G degradation substrate mRNA

MetaCyc RNASE-G-DEGRADATION-SUBSTRATE-MRNA

Consumed in:
- RNASE-G-DEGRADATION-SUBSTRATE-MRNA <=> 2 ssRNAs (rxn26420, EC 3.1.26.12)
- H2O + RNASE-G-DEGRADATION-SUBSTRATE-MRNA <=> 2 mRNA-Fragments (rxn46319)